Reactive Oxygen Species (part 13 of 19)
Homo sapiens, Comparative Toxicogenomics Database, MeSH D017382

- CRT 0066101 promotes the reaction [[Carboplatin affects reactive oxygen species metabolic process] which results in increased abundance of Reactive Oxygen Species], in A549 Cells (PMID 37951334)
- CRT 0066101 promotes the reaction [[erastin affects reactive oxygen species metabolic process] which results in increased abundance of Reactive Oxygen Species], in A549 Cells (PMID 37951334)
- CRT 0066101 promotes the reaction [[erastin affects reactive oxygen species metabolic process] which results in increased abundance of Reactive Oxygen Species], in Lung, Cell Line, Tumor (PMID 37951334)
- Curcumin inhibits the reaction [[sodium arsenite affects reactive oxygen species metabolic process] which results in increased abundance of Reactive Oxygen Species], in Bronchi, Epithelial Cells, Cell Line, Transformed (PMID 34758851)
- Curcumin inhibits the reaction [[tert-Butylhydroperoxide affects reactive oxygen species metabolic process] which results in increased abundance of Reactive Oxygen Species], in Endothelial Cells, Cell Line, Transformed (PMID 38272317)
- [cyanoginosin LR affects reactive oxygen species metabolic process] which results in increased abundance of Reactive Oxygen Species, in Hep G2 Cells (PMID 32061150)
- [cyanoginosin LR affects reactive oxygen species metabolic process] which results in increased abundance of Reactive Oxygen Species, in Liver, Cell Line, Tumor (PMID 32061150)
- [cyanoginosin LR affects reactive oxygen species metabolic process] which results in increased abundance of Reactive Oxygen Species, in Brain, Astrocytes, Cells, Cultured (PMID 27796937)
- [cyanoginosin LR affects reactive oxygen species metabolic process] which results in increased abundance of Reactive Oxygen Species, in Aorta, Myocytes, Smooth Muscle, Cell Line, Intracellular Space (PMID 35905885)
- CYBB protein affects the reaction [[arsenite affects reactive oxygen species metabolic process] which results in increased abundance of Reactive Oxygen Species], in Epidermis, Keratinocytes, Cells, Cultured (PMID 34798142)
- [[Cyclosporine co-treated with Palmitic Acid] results in decreased reactive oxygen species metabolic process] which results in decreased abundance of Reactive Oxygen Species, in Granulosa Cells, Cell Line, Tumor (PMID 40023272)
- [cyfluthrin affects reactive oxygen species metabolic process] which results in increased abundance of Reactive Oxygen Species, in Neurons, Cell Line, Tumor (PMID 32028016)
- CYP1A1 protein affects the reaction [[Benzo(a)pyrene affects reactive oxygen species metabolic process] which results in increased abundance of Reactive Oxygen Species], in Lung, Epithelial Cells, Cell Line, Intracellular Space (PMID 37515497)
- CYP1B1 protein promotes the reaction [[1-nitropyrene affects reactive oxygen species metabolic process] which results in increased abundance of Reactive Oxygen Species], in Trophoblasts, Cell Line, Transformed, Intracellular Space (PMID 37993079)
- CYP2E1 protein affects the reaction [[Valproic Acid affects reactive oxygen species metabolic process] which results in increased abundance of Reactive Oxygen Species], in Hepatocytes, Cell Line (PMID 33007364)
- [cypermethrin affects reactive oxygen species metabolic process] which results in increased abundance of Reactive Oxygen Species, in Neurons, Cell Line, Tumor (PMID 32028016)
- [cypermethrin affects reactive oxygen species metabolic process] which results in increased abundance of Reactive Oxygen Species, in HL-60 Cells (PMID 29945211)
- [darolutamide results in increased reactive oxygen species metabolic process] which results in increased abundance of Reactive Oxygen Species, in Prostate, Cell Line, Tumor (PMID 39309439)
- [Daunorubicin affects reactive oxygen species metabolic process] which results in increased abundance of Reactive Oxygen Species, in K562 Cells (PMID 34963561)
- [DDT affects reactive oxygen species metabolic process] which results in increased abundance of Reactive Oxygen Species, in HCT116 Cells (PMID 31724279)
- [DDT affects reactive oxygen species metabolic process] which results in increased abundance of Reactive Oxygen Species, in Colon, Cell Line, Tumor (PMID 31724279)
- [decabromobiphenyl ether affects reactive oxygen species metabolic process] which results in increased abundance of Reactive Oxygen Species, in Caco-2 Cells (PMID 33675858, 35266255)
- [decabromobiphenyl ether affects reactive oxygen species metabolic process] which results in increased abundance of Reactive Oxygen Species, in Hep G2 Cells, Intracellular Space (PMID 34571075)
- [decabromobiphenyl ether affects reactive oxygen species metabolic process] which results in increased abundance of Reactive Oxygen Species, in Hep G2 Cells (PMID 34757160)
- decabromobiphenyl ether promotes the reaction [[[osteum co-treated with Palmitic Acid] affects reactive oxygen species metabolic process] which results in increased abundance of Reactive Oxygen Species], in Hep G2 Cells (PMID 34757160)
- [[Deferoxamine co-treated with 7,8-Dihydro-7,8-dihydroxybenzo(a)pyrene 9,10-oxide] affects reactive oxygen species metabolic process] which results in increased abundance of Reactive Oxygen Species, in Neurons, Cell Line, Tumor (PMID 36450496)
- Deferoxamine inhibits the reaction [[7,8-Dihydro-7,8-dihydroxybenzo(a)pyrene 9,10-oxide affects reactive oxygen species metabolic process] which results in increased abundance of Reactive Oxygen Species], in Neurons, Cell Line, Tumor (PMID 36450496)
- Deferoxamine inhibits the reaction [[beryllium sulfate affects reactive oxygen species metabolic process] which results in increased abundance of Reactive Oxygen Species], in Bronchi, Epithelial Cells, Cell Line, Transformed, Intracellular Space (PMID 36843388)
- Deferoxamine inhibits the reaction [[bisphenol A affects reactive oxygen species metabolic process] which results in increased abundance of Reactive Oxygen Species], in Trophoblasts, Cell Line, Transformed (PMID 38326183)
- Deferoxamine inhibits the reaction [[Cisplatin affects reactive oxygen species metabolic process] which results in increased abundance of Reactive Oxygen Species], in Granulosa Cells, Cell Line, Tumor (PMID 38056807)
- Deferoxamine inhibits the reaction [[Coal Ash affects reactive oxygen species metabolic process] which results in increased abundance of Reactive Oxygen Species], in Bronchi, Epithelial Cells, Cell Line, Transformed (PMID 21626191)
- Deferoxamine inhibits the reaction [[Trabectedin affects reactive oxygen species metabolic process] which results in increased abundance of Reactive Oxygen Species], in A549 Cells (PMID 36396105)
- [delphinidin affects reactive oxygen species metabolic process] which results in increased abundance of Reactive Oxygen Species, in HCT116 Cells, Intracellular Space (PMID 33955636)
- dendrobine inhibits the reaction [[Hydrogen Peroxide affects reactive oxygen species metabolic process] which results in increased abundance of Reactive Oxygen Species], in HaCaT Cells, Intracellular Space (PMID 36058301)
- [Deoxyglucose affects reactive oxygen species metabolic process] which results in decreased abundance of Reactive Oxygen Species, in Prostate, Cell Line, Tumor (PMID 32619556)
- [deoxynivalenol affects reactive oxygen species metabolic process] which results in increased abundance of Reactive Oxygen Species, in HT29 Cells (PMID 33309878)
- [deoxynivalenol affects reactive oxygen species metabolic process] which results in increased abundance of Reactive Oxygen Species, in HaCaT Cells, Intracellular Space (PMID 37705238)
- [diallyl trisulfide affects reactive oxygen species metabolic process] which results in increased abundance of Reactive Oxygen Species, in Synovial Membrane, Cell Line, Tumor, Intracellular Space (PMID 34995734)
- [diallyl trisulfide results in increased reactive oxygen species metabolic process] which results in increased abundance of Reactive Oxygen Species, in A549 Cells (PMID 38821455)
- [diallyl trisulfide results in increased reactive oxygen species metabolic process] which results in increased abundance of Reactive Oxygen Species, in Lung, Cell Line, Tumor (PMID 38821455)
- [dibromoacetonitrile affects reactive oxygen species metabolic process] which results in increased abundance of Reactive Oxygen Species, in HaCaT Cells, Intracellular Space (PMID 35842135)
- [dichloroacetonitrile affects reactive oxygen species metabolic process] which affects the abundance of Reactive Oxygen Species, in HaCaT Cells, Intracellular Space (PMID 35842135)
- [didecyldimethylammonium results in increased reactive oxygen species metabolic process] which results in increased abundance of Reactive Oxygen Species, in Lung, Cell Line, Tumor (PMID 39826869)
- [dieckol affects reactive oxygen species metabolic process] which results in increased abundance of Reactive Oxygen Species, in Pancreas, Cell Line, Tumor, Intracellular Space (PMID 33051972)
- [dieckol affects reactive oxygen species metabolic process] which results in increased abundance of Reactive Oxygen Species, in HCT116 Cells, Intracellular Space (PMID 36683349)
- dieckol inhibits the reaction [[Particulate Matter affects reactive oxygen species metabolic process] which results in increased abundance of Reactive Oxygen Species], in Dermis, Fibroblasts, Cell Line, Intracellular Space (PMID 33164846)
- [Diethylhexyl Phthalate affects reactive oxygen species metabolic process] which results in increased abundance of Reactive Oxygen Species, in Hep G2 Cells, Intracellular Space (PMID 34822940)
- [Diethylhexyl Phthalate affects reactive oxygen species metabolic process] which results in increased abundance of Reactive Oxygen Species, in HEK293 Cells, Intracellular Space (PMID 35521929)
- [Diethylhexyl Phthalate affects reactive oxygen species metabolic process] which results in increased abundance of Reactive Oxygen Species, in MCF-7 Cells, Intracellular Space (PMID 36328110)
- [Diethylhexyl Phthalate affects reactive oxygen species metabolic process] which results in increased abundance of Reactive Oxygen Species, in Breast, Cell Line, Tumor, Intracellular Space (PMID 36328110)
- [Diethylhexyl Phthalate results in increased reactive oxygen species metabolic process] which results in increased abundance of Reactive Oxygen Species, in HeLa Cells (PMID 33526986)
- [Diethylstilbestrol affects reactive oxygen species metabolic process] which results in increased abundance of Reactive Oxygen Species, in Neurons, Cell Line, Tumor (PMID 34748853)
- dihydroactinidiolide inhibits the reaction [[amyloid beta-protein (25-35) affects reactive oxygen species metabolic process] which results in increased abundance of Reactive Oxygen Species], in Neurons, Cell Line, Tumor, Intracellular Space (PMID 33617922)
- dihydroactinidiolide inhibits the reaction [[Colchicine affects reactive oxygen species metabolic process] which results in increased abundance of Reactive Oxygen Species], in Neurons, Cell Line, Tumor, Intracellular Space (PMID 33617922)
- dihydroactinidiolide inhibits the reaction [[Dithionite affects reactive oxygen species metabolic process] which results in increased abundance of Reactive Oxygen Species], in Neurons, Cell Line, Tumor, Intracellular Space (PMID 33617922)
- [Dihydrotestosterone results in increased reactive oxygen species metabolic process] which results in increased abundance of Reactive Oxygen Species, in Granulosa Cells, Cell Line, Transformed (PMID 39332622)
- Dimethyl Fumarate inhibits the reaction [[piperlongumine affects reactive oxygen species metabolic process] which results in increased abundance of Reactive Oxygen Species], in Esophagus, Cell Line, Tumor (PMID 38242274)
- [dimethylmonothioarsinic acid results in increased reactive oxygen species metabolic process] which results in increased abundance of Reactive Oxygen Species, in Urinary Bladder, Epithelial Cells, Cell Line, Transformed (PMID 38630284)
- [di-n-hexyl phthalate affects reactive oxygen species metabolic process] which results in increased abundance of Reactive Oxygen Species, in Bone and Bones, Cell Line, Tumor (PMID 33043605)
- [Dinitrochlorobenzene affects reactive oxygen species metabolic process] which results in increased abundance of Reactive Oxygen Species, in A549 Cells, Intracellular Space (PMID 37031912)
- [Dinitrochlorobenzene affects reactive oxygen species metabolic process] which results in increased abundance of Reactive Oxygen Species, in Hepatocytes, Cell Line, Tumor, Intracellular Space (PMID 37031912)
- [Dinitrochlorobenzene affects reactive oxygen species metabolic process] which results in increased abundance of Reactive Oxygen Species, in Kidney Tubules, Proximal, Cell Line, Transformed, Intracellular Space (PMID 37031912)
- [di-n-octyl phthalate affects reactive oxygen species metabolic process] which results in increased abundance of Reactive Oxygen Species, in Hep G2 Cells, Intracellular Space (PMID 34822940)
- [di-n-pentyl phthalate affects reactive oxygen species metabolic process] which results in increased abundance of Reactive Oxygen Species, in Adrenal Glands, Cell Line, Tumor (PMID 36715143)
- [di-n-propyldithiocarbamate affects reactive oxygen species metabolic process] which results in increased abundance of Reactive Oxygen Species, in Stomach, Cell Line, Tumor (PMID 32687844)
- [dioscin affects reactive oxygen species metabolic process] which results in increased abundance of Reactive Oxygen Species, in Endometrium, Cell Line, Tumor, Intracellular Space (PMID 33359023)
- [diphenyleneiodonium co-treated with MitoTEMPO] inhibits the reaction [[bisphenol AF affects reactive oxygen species metabolic process] which results in increased abundance of Reactive Oxygen Species], in Blood Platelets (PMID 33662508)
- diphenyleneiodonium inhibits the reaction [[Aflatoxin B1 affects reactive oxygen species metabolic process] which results in increased abundance of Reactive Oxygen Species], in Hepatocytes, Cell Line, Transformed (PMID 34396909)
- diphenyleneiodonium inhibits the reaction [[arsenite affects reactive oxygen species metabolic process] which results in increased abundance of Reactive Oxygen Species], in U937 Cells (PMID 37659621)
- diphenyleneiodonium inhibits the reaction [[bisphenol AF affects reactive oxygen species metabolic process] which results in increased abundance of Reactive Oxygen Species], in Blood Platelets (PMID 33662508)
- diphenyleneiodonium inhibits the reaction [[mevastatin results in increased reactive oxygen species metabolic process] which results in increased abundance of Reactive Oxygen Species], in Heart, Fibroblasts, Cells, Cultured (PMID 39431643)
- diphenyleneiodonium inhibits the reaction [[Nicotine affects reactive oxygen species metabolic process] which results in increased abundance of Reactive Oxygen Species], in Stomach, Cell Line, Tumor (PMID 34890707)
- diphenyleneiodonium inhibits the reaction [[Oxygen deficiency affects reactive oxygen species metabolic process] which results in increased abundance of Reactive Oxygen Species], in Human Umbilical Vein Endothelial Cells, Intracellular Space (PMID 26906511)
- diphenyleneiodonium inhibits the reaction [[Patulin affects reactive oxygen species metabolic process] which results in increased abundance of Reactive Oxygen Species], in HEK293 Cells, Intracellular Space (PMID 33577942)
- diphlorethohydroxycarmalol inhibits the reaction [[Particulate Matter affects reactive oxygen species metabolic process] which results in increased abundance of Reactive Oxygen Species], in Dermis, Fibroblasts, Cells, Cultured, Intracellular Space (PMID 32111060)
- [discretamine affects reactive oxygen species metabolic process] which results in increased abundance of Reactive Oxygen Species, in Colon, Cell Line, Tumor (PMID 32590070)
- [discretamine affects reactive oxygen species metabolic process] which results in increased abundance of Reactive Oxygen Species, in HT29 Cells (PMID 32590070)
- [[Disulfiram co-treated with Zinc Sulfate] affects reactive oxygen species metabolic process] which results in decreased abundance of Reactive Oxygen Species, in Macrophages (PMID 32712770)
- [Disulfiram co-treated with Zinc Sulfate] inhibits the reaction [[Tetradecanoylphorbol Acetate affects reactive oxygen species metabolic process] which results in increased abundance of Reactive Oxygen Species], in Macrophages (PMID 32712770)
- [Disulfiram co-treated with Zinc Sulfate] inhibits the reaction [[Zinc Oxide affects reactive oxygen species metabolic process] which results in increased abundance of Reactive Oxygen Species], in Macrophages (PMID 32712770)
- Disulfiram inhibits the reaction [[captax affects reactive oxygen species metabolic process] which results in increased abundance of Reactive Oxygen Species], in Ureter, Cell Line, Intracellular Space (PMID 35279910)
- Disulfiram inhibits the reaction [[captax affects reactive oxygen species metabolic process] which results in increased abundance of Reactive Oxygen Species], in Hepatocytes, Cell Line, Intracellular Space (PMID 35279910)
- Disulfiram inhibits the reaction [[Trichloroethylene affects reactive oxygen species metabolic process] which results in increased abundance of Reactive Oxygen Species], in Hepatocytes, Cells, Cultured (PMID 29722447)
- [Disulfiram results in increased reactive oxygen species metabolic process] which results in increased abundance of Reactive Oxygen Species, in MCF-7 Cells, Intracellular Space (PMID 34182011)
- [Dithionite affects reactive oxygen species metabolic process] which results in increased abundance of Reactive Oxygen Species, in Neurons, Cell Line, Tumor, Intracellular Space (PMID 33617922)
- Dithiothreitol inhibits the reaction [[Aldosterone affects reactive oxygen species metabolic process] which results in increased abundance of Reactive Oxygen Species], in Human Umbilical Vein Endothelial Cells, Intracellular Space (PMID 28214884)
- Dithiothreitol inhibits the reaction [[Hydrogen Peroxide affects reactive oxygen species metabolic process] which results in increased abundance of Reactive Oxygen Species], in Human Umbilical Vein Endothelial Cells, Intracellular Space (PMID 28214884)
- Dizocilpine Maleate inhibits the reaction [[Glyphosate affects reactive oxygen species metabolic process] which results in increased abundance of Reactive Oxygen Species], in Kidney Tubules, Proximal, Cell Line (PMID 30907447)
- DLGAP4 mRNA alternative form inhibits the reaction [[1-Methyl-4-phenylpyridinium affects reactive oxygen species metabolic process] which results in increased abundance of Reactive Oxygen Species], in Neurons, Cell Line, Tumor (PMID 37822284)
- [dorsomorphin affects reactive oxygen species metabolic process] which results in increased abundance of Reactive Oxygen Species, in U937 Cells, Intracellular Space (PMID 31900833)
- dorsomorphin promotes the reaction [[[Glucose co-treated with Palmitic Acid] results in increased reactive oxygen species metabolic process] which results in increased abundance of Reactive Oxygen Species], in Kidney Tubules, Proximal, Cell Line, Transformed (PMID 39265716)
- [Doxazosin affects reactive oxygen species metabolic process] which results in decreased abundance of Reactive Oxygen Species, in Endometrium, Cell Line, Tumor (PMID 34463000)
- [Doxorubicin affects reactive oxygen species metabolic process] which results in increased abundance of Reactive Oxygen Species, in Hep G2 Cells (PMID 32335150)
- [Doxorubicin affects reactive oxygen species metabolic process] which results in increased abundance of Reactive Oxygen Species, in Gingiva, Fibroblasts, Cell Line (PMID 32335150)
- [Doxorubicin affects reactive oxygen species metabolic process] which results in increased abundance of Reactive Oxygen Species, in MCF-7 Cells (PMID 33775688)
- [Doxorubicin affects reactive oxygen species metabolic process] which results in increased abundance of Reactive Oxygen Species, in Thyroid Gland, Cell Line, Tumor, Intracellular Space (PMID 33331091)
- [Doxorubicin affects reactive oxygen species metabolic process] which results in increased abundance of Reactive Oxygen Species, in Breast, Cell Line, Tumor, Intracellular Space (PMID 34783124)
- [Doxorubicin affects reactive oxygen species metabolic process] which results in increased abundance of Reactive Oxygen Species, in Breast, Epithelial Cells, Cell Line, Intracellular Space (PMID 34783124)
- [Doxorubicin affects reactive oxygen species metabolic process] which results in increased abundance of Reactive Oxygen Species, in A549 Cells, Intracellular Space (PMID 35478211)
- [Doxorubicin affects reactive oxygen species metabolic process] which results in increased abundance of Reactive Oxygen Species, in MCF-7 Cells, Intracellular Space (PMID 18164200)
- [[Doxorubicin co-treated with Bortezomib] affects reactive oxygen species metabolic process] which results in increased abundance of Reactive Oxygen Species, in Breast, Cell Line, Tumor (PMID 33775688)
- Doxorubicin promotes the reaction [[ginsenoside Rg1 affects reactive oxygen species metabolic process] which results in increased abundance of Reactive Oxygen Species], in Breast, Cell Line, Tumor, Intracellular Space (PMID 34783124)
- Doxorubicin promotes the reaction [[ginsenoside Rg1 affects reactive oxygen species metabolic process] which results in increased abundance of Reactive Oxygen Species], in Breast, Epithelial Cells, Cell Line, Intracellular Space (PMID 34783124)
- [Doxorubicin results in increased reactive oxygen species metabolic process] which results in increased abundance of Reactive Oxygen Species, in Myocytes, Cardiac, Cell Line, Transformed, Mitochondria (PMID 39442788)
- [Doxycycline results in increased reactive oxygen species metabolic process] which results in increased abundance of Reactive Oxygen Species, in Pancreas, Cell Line, Tumor (PMID 38115220)
- [Drugs, Chinese Herbal affects reactive oxygen species metabolic process] which results in increased abundance of Reactive Oxygen Species, in Hepatocytes, Cell Line, Intracellular Space (PMID 31629066)
- [Drugs, Chinese Herbal affects reactive oxygen species metabolic process] which results in increased abundance of Reactive Oxygen Species, in Hep G2 Cells, Intracellular Space (PMID 31629066)
- DUOX1 protein affects the reaction [[[sodium arsenite results in increased abundance of Arsenic] which results in increased reactive oxygen species metabolic process] which results in increased abundance of Reactive Oxygen Species], in Kidney, Cell Line, Transformed (PMID 37879473)
- Edaravone inhibits the reaction [[mevastatin results in increased reactive oxygen species metabolic process] which results in increased abundance of Reactive Oxygen Species], in Heart, Fibroblasts, Cells, Cultured (PMID 39431643)
- Eicosapentaenoic Acid promotes the reaction [[Cisplatin affects reactive oxygen species metabolic process] which results in increased abundance of Reactive Oxygen Species], in Brain, Cell Line, Tumor, Cytoplasm (PMID 35395232)
- Eicosapentaenoic Acid promotes the reaction [[Cisplatin affects reactive oxygen species metabolic process] which results in increased abundance of Reactive Oxygen Species], in Brain, Cell Line, Tumor, Mitochondria (PMID 35395232)
- [Emodin affects reactive oxygen species metabolic process] which results in increased abundance of Reactive Oxygen Species, in Liver, Epithelial Cells, Cell Line, Transformed (PMID 34492313)
- [Emodin affects reactive oxygen species metabolic process] which results in increased abundance of Reactive Oxygen Species, in Liver, Cell Line (PMID 34875353)
- [Emodin affects reactive oxygen species metabolic process] which results in increased abundance of Reactive Oxygen Species, in Hepatocytes, Cell Line, Transformed (PMID 34875353)
- [Endosulfan affects reactive oxygen species metabolic process] which results in increased abundance of Reactive Oxygen Species, in Human Umbilical Vein Endothelial Cells, Intracellular Space (PMID 32044604)
- epigallocatechin gallate inhibits the reaction [[MELT protein affects reactive oxygen species metabolic process] which results in increased abundance of Reactive Oxygen Species], in Neurons, Cell Line, Tumor (PMID 36535315)
- [Epinephrine affects reactive oxygen species metabolic process] which results in increased abundance of Reactive Oxygen Species, in T-Lymphocytes, Cell Line, Tumor (PMID 36423730)
- Eplerenone inhibits the reaction [[Aldosterone affects reactive oxygen species metabolic process] which results in increased abundance of Reactive Oxygen Species], in Human Umbilical Vein Endothelial Cells, Intracellular Space (PMID 28214884)
- Equol inhibits the reaction [[Hydrogen Peroxide results in increased reactive oxygen species metabolic process] which results in increased abundance of Reactive Oxygen Species], in Periodontal Ligament, Stem Cells, Cells, Cultured (PMID 39743035)
- [erastin affects reactive oxygen species metabolic process] which results in increased abundance of Reactive Oxygen Species, in A549 Cells (PMID 37951334)
- [erastin affects reactive oxygen species metabolic process] which results in increased abundance of Reactive Oxygen Species, in Lung, Cell Line, Tumor (PMID 37951334)
- [erastin affects reactive oxygen species metabolic process] which results in increased abundance of Reactive Oxygen Species, in Lens, Crystalline, Epithelial Cells, Cell Line (PMID 37648051)
- [erastin affects reactive oxygen species metabolic process] which results in increased abundance of Reactive Oxygen Species, in Kidney Tubules, Proximal, Cells, Cultured (PMID 38670420)
- [erastin results in increased reactive oxygen species metabolic process] which results in increased abundance of Reactive Oxygen Species, in PC-3 Cells (PMID 39309439)
- [erastin results in increased reactive oxygen species metabolic process] which results in increased abundance of Reactive Oxygen Species, in Prostate, Cell Line, Tumor (PMID 39309439)
- [erastin results in increased reactive oxygen species metabolic process] which results in increased abundance of Reactive Oxygen Species, in Tongue, Cell Line, Tumor (PMID 40009568)
- [eriocitrin affects reactive oxygen species metabolic process] which results in increased abundance of Reactive Oxygen Species, in MCF-7 Cells (PMID 34724282)
- [eriodictyol affects reactive oxygen species metabolic process] which results in increased abundance of Reactive Oxygen Species, in Ovary, Cell Line, Tumor (PMID 37020356)
- [erionite affects reactive oxygen species metabolic process] which results in increased abundance of Reactive Oxygen Species, in THP-1 Cells, Macrophages (PMID 34953976)
- [Erlotinib Hydrochloride affects reactive oxygen species metabolic process] which results in decreased abundance of Reactive Oxygen Species, in Endometrium, Cell Line, Tumor (PMID 34463000)
- [Erythromycin affects reactive oxygen species metabolic process] which results in decreased abundance of Reactive Oxygen Species, in Neurons, Cell Line, Tumor (PMID 34748853)
- Escin inhibits the reaction [[[Palmitic Acid co-treated with Oleic Acid] affects reactive oxygen species metabolic process] which results in increased abundance of Reactive Oxygen Species], in Hep G2 Cells (PMID 36905866)
- [Estradiol affects reactive oxygen species metabolic process] which results in increased abundance of Reactive Oxygen Species, in Neurons, Cell Line, Tumor (PMID 34748853)
- [Ethanol affects reactive oxygen species metabolic process] which results in increased abundance of Reactive Oxygen Species, in Hepatocytes, Cell Line, Transformed (PMID 34474091)
- [Ethanol affects reactive oxygen species metabolic process] which results in increased abundance of Reactive Oxygen Species, in Hep G2 Cells, Intracellular Space (PMID 34346143)
- [Ethanol affects reactive oxygen species metabolic process] which results in increased abundance of Reactive Oxygen Species, in Hep G2 Cells (PMID 35158046)
- [Ethanol affects reactive oxygen species metabolic process] which results in increased abundance of Reactive Oxygen Species, in Liver, Cell Line, Tumor (PMID 35158046)
- [Ethanol affects reactive oxygen species metabolic process] which results in increased abundance of Reactive Oxygen Species, in A549 Cells, Intracellular Space (PMID 35478211)
- [Ethidium co-treated with Uridine] inhibits the reaction [[Particulate Matter affects reactive oxygen species metabolic process] which results in increased abundance of Reactive Oxygen Species], in Caco-2 Cells, Mitochondria (PMID 21658250)
- ethyl 6-(N-(2-chloro-4-fluorophenyl)sulfamoyl)cyclohex-1-ene-1-carboxylate inhibits the reaction [RNF31 protein inhibits the reaction [TNFAIP3 protein inhibits the reaction [[Lipopolysaccharides affects reactive oxygen species metabolic process] which results in increased abundance of Reactive Oxygen Species]]], in Liver, Cell Line (PMID 34416243)
- [ethyl maltol affects reactive oxygen species metabolic process] which results in increased abundance of Reactive Oxygen Species, in Lung, Cell Line, Tumor (PMID 33271249)
- [Ethylmercury Compounds affects reactive oxygen species metabolic process] which results in increased abundance of Reactive Oxygen Species, in Brain, Cell Line, Tumor (PMID 38325586)
- [Etodolac affects reactive oxygen species metabolic process] which results in decreased abundance of Reactive Oxygen Species, in Neurons, Cell Line, Tumor (PMID 34748853)
- EUK-134 inhibits the reaction [[evodiamine affects reactive oxygen species metabolic process] which results in increased abundance of Reactive Oxygen Species], in Stomach, Cell Line, Tumor, Intracellular Space (PMID 34808100)
